Caption: Ingenuity pathway analysis of proteins displaying alterations in expression patterns following infliximab treatment in patients deemed to be responders. (See Results for response definitions.) The network diagram shows the relationship between the indicated proteins by solid or dashed lines, which represent direct or indirect interactions, respectively. Up-regulated proteins are shown in red, and down-regulated proteins are shown in green. The network is centred on tumour necrosis factor-alpha (TNF-α) and nuclear factor-kappa-B (NF-κB) as reflected by the number of interactions associated with these proteins.
Paper: The effects of infliximab therapy on the serum proteome of rheumatoid arthritis patients. Ravi C Dwivedi, et al. Arthritis Res Ther. 2009;11(2):R32-R32. PMC2688177, F2
Pathway figure: Ingenuity pathway analysis of proteins displaying alterations in expression patterns following infliximab treatment in patients deemed to be responders
